Reaction: H+ + NADPH + O2 + Cholesterol <-> H2O + NADP+ + 20alpha-Hydroxycholesterol (SABIO-RK)